10074-G5
Homo sapiens, Comparative Toxicogenomics Database, MeSH C534883

10074-G5 results in decreased expression of protein:
- AR (PMID 32184358)
- MYC (PMID 26036281)

10074-G5 results in decreased expression of protein alternative form:
- AR (PMID 32184358)

10074-G5 analog results in decreased expression of protein:
- MYC (PMID 26036281)

10074-G5 results in decreased activity of protein:
- MYC (PMID 25716159)

Interactions in context:
- 10074-G5 affects the reaction [MYC protein results in increased expression of AR protein] (PMID 32184358)
- 10074-G5 inhibits the reaction [EPHB2 protein modified form results in increased expression of AR protein] (PMID 32184358)
- 10074-G5 inhibits the reaction [EPHB2 protein modified form results in increased expression of MYC protein] (PMID 32184358)

Effects on cell and tissue processes:
- 10074-G5 analog results in decreased ATP biosynthetic process, in HL-60 Cells (PMID 26036281)
- 10074-G5 analog results in decreased ATP biosynthetic process, in Lung, Cell Line, Tumor (PMID 26036281)
- 10074-G5 results in decreased ATP biosynthetic process, in HL-60 Cells (PMID 26036281)
- 10074-G5 results in decreased ATP biosynthetic process, in Lung, Cell Line, Tumor (PMID 26036281)
- 10074-G5 analog results in increased cellular lipid biosynthetic process, in Lung, Cell Line, Tumor (PMID 26036281)
- 10074-G5 results in increased cellular lipid biosynthetic process, in Lung, Cell Line, Tumor (PMID 26036281)
- 10074-G5 results in increased cellular lipid biosynthetic process, in HL-60 Cells (PMID 26036281)
- 10074-G5 analog results in increased myeloid cell differentiation, in HL-60 Cells (PMID 26036281)
- 10074-G5 results in increased myeloid cell differentiation, in HL-60 Cells (PMID 26036281)
- 10074-G5 analog results in increased negative regulation of mitotic cell cycle, in HL-60 Cells (PMID 26036281)
